Regulator: PRKACA
Type: protein
Organism: Homo sapiens
Identifier: P17612
Protein name: cAMP-dependent protein kinase catalytic subunit alpha

Targets:
- PRKACA up-regulates the activity of PPARG (indirect). PMID 20638365
- PRKACA up-regulates the activity of AANAT by phosphorylation at Ser205, Thr31. PMID 11336675
- PRKACA up-regulates the activity of ABCA1 by phosphorylation at Ser2054, Ser1042. PMID 12196520
- PRKACA up-regulates the activity of ACADVL by phosphorylation at Ser586. PMID 19889959
- PRKACA up-regulates the activity of ACLY by phosphorylation at Ser455. PMID 10653665
- PRKACA up-regulates the activity of AKAP12 by phosphorylation at Ser627, Ser696, Ser698, Ser772. PMID 14657015
- PRKACA up-regulates AKAP13 by phosphorylation at Ser2733. PMID 15383279
- PRKACA up-regulates AMPA (protein family) by phosphorylation. PMID 12536214
- PRKACA up-regulates the activity of AMPA (protein family) by phosphorylation. PMID 12536214
- PRKACA up-regulates APOBEC3G by phosphorylation at Thr32. PMID 18836454
- PRKACA up-regulates the activity of AQP5 by phosphorylation at Ser156. PMID 26569106
- PRKACA up-regulates the activity of ARFGEF1 by phosphorylation at Ser883. PMID 16467138
- PRKACA up-regulates the activity of ARPP21 by phosphorylation at Ser58. PMID 10854908
- PRKACA up-regulates the activity of ATF1 by phosphorylation at Ser63. PMID 9016641
- PRKACA up-regulates the activity of ATP2B1 by phosphorylation at Ser1178. PMID 2548572
- PRKACA up-regulates the activity of AURKA by phosphorylation at Thr288. PMID 11039908
- PRKACA up-regulates CA9 by phosphorylation at Thr443. PMID 22037869
- PRKACA up-regulates the activity of CACNA1C by phosphorylation at Ser1897. PMID 28119464
- PRKACA up-regulates the activity of CACNA1D by phosphorylation at Ser1700, Ser1773. PMID 19074150
- PRKACA up-regulates the activity of CACNA1S by phosphorylation at Ser1575. PMID 20937870
- PRKACA up-regulates the activity of CACNB2 by phosphorylation at Ser533, Ser534, Ser514. PMID 10441130
- PRKACA up-regulates the activity of CAST by phosphorylation at Ser133. PMID 36984009
- PRKACA up-regulates CBX3 by phosphorylation at Ser93. PMID 16531993
- PRKACA up-regulates CD44 by phosphorylation at Ser697. PMID 16785995
- PRKACA up-regulates the activity of CDC25B by phosphorylation at Ser321. PMID 27038604
- PRKACA up-regulates the activity of CDK18 by phosphorylation at Ser14. PMID 28361970
- PRKACA up-regulates CFTR by phosphorylation at Ser795, Ser660, Ser813. PMID 1716180
- PRKACA up-regulates the activity of CFTR by phosphorylation at Ser700, Ser660, Ser813. PMID 1377674
- PRKACA up-regulates the activity of CHKB by phosphorylation at Ser39, Ser40. PMID 27149373
- PRKACA up-regulates the activity of CREB1 by phosphorylation at Ser119. PMID 8336722, PMID 15568017, PMID 21902831
- PRKACA up-regulates the activity of CSK by phosphorylation at Ser364. PMID 11181701
- PRKACA up-regulates CSNK1A1L by phosphorylation. PMID 16481469
- PRKACA up-regulates the activity of CTNNB1 by phosphorylation at Ser675, Ser552. PMID 16199882, PMID 16476742
- PRKACA up-regulates the activity of CUL5 by phosphorylation at Ser730. PMID 10898738
- PRKACA up-regulates DUOX1 by phosphorylation at Ser955, Ser1217. PMID 19144650
- PRKACA up-regulates DYNLRB1 by phosphorylation at Ser73. PMID 23333499
- PRKACA up-regulates the activity of E2F1 by phosphorylation at Ser364, Ser235, Thr130. PMID 33110360
- PRKACA up-regulates the activity of EEF2K by phosphorylation at Ser366, Ser500. PMID 11171059
- PRKACA up-regulates ERBB2 by phosphorylation at Thr686. PMID 18799465
- PRKACA up-regulates ESR1 by phosphorylation at Ser305. PMID 15193262
- PRKACA up-regulates ETV1 by phosphorylation at Ser334. PMID 12213813
- PRKACA up-regulates the activity of ETV1 by phosphorylation at Ser191. PMID 12213813
- PRKACA up-regulates the activity of ETV5 by phosphorylation at Ser367. PMID 11682477
- PRKACA up-regulates FLNA by phosphorylation at Ser2152. PMID 15228085
- PRKACA up-regulates the activity of FOS by phosphorylation at Ser362. PMID 1545828
- PRKACA up-regulates the activity of FXYD1 by phosphorylation at Ser83. PMID 15621037
- PRKACA up-regulates FYN by phosphorylation at Ser21. PMID 20658524
- PRKACA up-regulates the activity of GJA5 by phosphorylation at Ser345, Ser120. PMID 10728420
- PRKACA up-regulates the activity of GMFB by phosphorylation at Thr27, Ser83. PMID 9030586
- PRKACA up-regulates the activity of GPKOW by phosphorylation at Ser27, Thr316. PMID 21880142
- PRKACA up-regulates the activity of GRIA1 by phosphorylation at Ser863. PMID 8663994
- PRKACA up-regulates GRIA4 by phosphorylation at Ser862. PMID 12536214
- PRKACA up-regulates the activity of GRIK2 by phosphorylation at Ser715. PMID 8094892
- PRKACA up-regulates the activity of GRIN2B by phosphorylation at Ser1166. PMID 24431445
- PRKACA up-regulates the activity of GRK2 by phosphorylation at Ser685. PMID 11278469
- PRKACA up-regulates the activity of H3-3A by phosphorylation at Ser11. PMID 10464286
- PRKACA up-regulates the activity of HDAC5 by phosphorylation at Ser279. PMID 22865920
- PRKACA up-regulates HNRNPD by phosphorylation at Ser87. PMID 11903055
- PRKACA up-regulates HSF1 by phosphorylation at Ser320. PMID 21085490
- PRKACA up-regulates Histone H3 (protein family) by phosphorylation. PMID 10464286
- PRKACA up-regulates the activity of ITGA4 by phosphorylation at Ser1021. PMID 11533025
- PRKACA up-regulates the activity of ITPKA by phosphorylation at Ser121. PMID 9374536
- PRKACA up-regulates KCNH2 by phosphorylation at Ser890, Thr895, Ser1137, Ser283. PMID 10488078
- PRKACA up-regulates KCNJ13 by phosphorylation at Ser287. PMID 18976636
- PRKACA up-regulates the activity of KCNK3 by phosphorylation at Ser393. PMID 21357689
- PRKACA up-regulates KCNK9 by phosphorylation at Ser373. PMID 21357689
- PRKACA up-regulates the activity of KCNQ5 by phosphorylation at Ser88. PMID 30061510
- PRKACA up-regulates KDELR1 by phosphorylation at Ser209. PMID 14517323
- PRKACA up-regulates the activity of LASP1 by phosphorylation at Ser99. PMID 12432067
- PRKACA up-regulates LATS1 by phosphorylation. PMID 23644383
- PRKACA up-regulates LATS1/2 (protein family) by phosphorylation. PMID 23644383
- PRKACA up-regulates LATS2 by phosphorylation. PMID 23644383
- PRKACA up-regulates LCP1 by phosphorylation at Ser5. PMID 16636079
- PRKACA up-regulates the activity of LIPE by phosphorylation at Ser950, Ser951, Ser853. PMID 11581251
- PRKACA up-regulates the activity of LRP1 by phosphorylation at Ser4520. PMID 11158305
- PRKACA up-regulates the activity of LRP6 by phosphorylation. PMID 18981475
- PRKACA up-regulates MAP2 by phosphorylation at Ser1782. PMID 11029056
- PRKACA stabilizes MORC2 by phosphorylation at Thr582. PMID 32401166
- PRKACA up-regulates MYBPC3 by phosphorylation at Ser311, Ser284, Ser304, Ser275. PMID 20151718
- PRKACA up-regulates NCOA3 by phosphorylation at Ser857. PMID 15383283, PMID 22505454
- PRKACA up-regulates NDE1 by phosphorylation at Thr131. PMID 21677187
- PRKACA up-regulates NF2 by phosphorylation at Ser10. PMID 18071304
- PRKACA up-regulates NFKB1 by phosphorylation at Ser337; target in NfKb-p65/p50. PMID 17959673
- PRKACA stabilizes NFKB1 by phosphorylation at Ser937. PMID 19531803
- PRKACA up-regulates the activity of NOLC1 by phosphorylation at Ser622, Ser623. PMID 12167624
- PRKACA up-regulates NOLC1 by phosphorylation at Ser623. PMID 12167624
- PRKACA up-regulates the activity of NOS3 by phosphorylation at Ser615, Ser633. PMID 24379783
- PRKACA up-regulates NOS3 by phosphorylation at Ser1177. PMID 11729179
- PRKACA up-regulates NfKb-p65/p50 (complex) by phosphorylation. PMID 17959673, PMID 9660950
- PRKACA up-regulates the activity of PARP1 by phosphorylation at Ser785, Ser465, Ser782. PMID 25069723
- PRKACA up-regulates the activity of PDE4B by phosphorylation at Ser56. PMID 12441002
- PRKACA up-regulates PDE4D by phosphorylation. PMID 8663227
- PRKACA up-regulates the activity of PFKFB2 by phosphorylation at Ser466. PMID 12853467
- PRKACA up-regulates the activity of PHKA1 by phosphorylation at Ser1018. PMID 10487978
- PRKACA up-regulates the activity of PIM (protein family) by phosphorylation. PMID 30017192
- PRKACA up-regulates the activity of PIM1 by phosphorylation at Ser65. PMID 30017192
- PRKACA up-regulates the activity of PJA2 by phosphorylation at Ser342, Thr389. PMID 21423175
- PRKACA up-regulates the activity of PKD2L1 by phosphorylation at Ser686, Ser685, Ser682. PMID 29230552
- PRKACA up-regulates the activity of PLN by phosphorylation at Ser16. PMID 10988285
- PRKACA up-regulates the activity of PPP1R1B by phosphorylation at Thr34. PMID 10604473
- PRKACA up-regulates PPP2R5D by phosphorylation at Ser573. PMID 17301223
- PRKACA up-regulates the activity of PRKAR2B by phosphorylation at Ser114. PMID 15187164
- PRKACA up-regulates RAP1B by phosphorylation at Ser179. PMID 19651783
- PRKACA up-regulates RASGRF1 by phosphorylation at Ser927. PMID 10601308
- PRKACA up-regulates RELA by phosphorylation at Ser276; target in NfKb-p65/p50. PMID 9660950
- PRKACA stabilizes RGS13 by phosphorylation at Thr41. PMID 20974683
- PRKACA up-regulates the activity of RGS14 by phosphorylation at Ser260, Thr495. PMID 12534294
- PRKACA up-regulates the activity of RGS18 by phosphorylation at Ser216. PMID 24244663
- PRKACA up-regulates the activity of RYR1 by phosphorylation at Ser2843. PMID 14532276
- PRKACA up-regulates the activity of RYR2 by phosphorylation at Ser2808. PMID 14532276
- PRKACA up-regulates the activity of SEC14L2 by phosphorylation at Ser289. PMID 15680919
- PRKACA up-regulates the activity of SGK1 by phosphorylation at Thr369. PMID 11096081
- PRKACA up-regulates the activity of SLC8B1 by phosphorylation at Ser258. PMID 36476859
- PRKACA up-regulates the activity of SNAPIN by phosphorylation at Ser50. PMID 11283605
- PRKACA up-regulates SOX9 by phosphorylation at Ser64, Ser181. PMID 15889150
- PRKACA up-regulates SRC by phosphorylation at Ser17. PMID 11804588
- PRKACA up-regulates the activity of SRC by phosphorylation at Ser17. PMID 11804588
- PRKACA up-regulates SRF by phosphorylation at Thr159. PMID 12809504
- PRKACA up-regulates SRSF1 by phosphorylation at Ser119. PMID 22393468
- PRKACA up-regulates the activity of STK11 by phosphorylation at Ser428. PMID 11297520
- PRKACA stabilizes SUFU by phosphorylation at Ser346, Ser342. PMID 21317289
- PRKACA up-regulates SUFU by phosphorylation at Ser342, Ser346. PMID 23337587, PMID 21317289
- PRKACA up-regulates TAL1 by phosphorylation at Ser172. PMID 22310283
- PRKACA up-regulates TFAM by phosphorylation at Ser55. PMID 23201127
- PRKACA up-regulates TFAP2A by phosphorylation at Ser239. PMID 10037142
- PRKACA up-regulates the activity of TH by phosphorylation at Ser40. PMID 11359875
- PRKACA up-regulates the activity of THOP1 by phosphorylation at Ser643. PMID 10969067
- PRKACA up-regulates the activity of TNNI3 by phosphorylation at Ser23, Ser24. PMID 15769444
- PRKACA up-regulates the activity of TPH1 by phosphorylation at Ser58. PMID 9109552
- PRKACA up-regulates TPH2 by phosphorylation at Ser19. PMID 18339632
- PRKACA stabilizes TRIM71 by phosphorylation at Ser3. PMID 31160797
- PRKACA up-regulates the activity of TRPM8 by phosphorylation at Thr17, Ser9. PMID 20110357
- PRKACA down-regulates the activity of ACACA by phosphorylation at Ser1201. PMID 2900138
- PRKACA down-regulates the activity of ADD1 by phosphorylation at Ser436, Ser481, Ser408. PMID 8810272
- PRKACA down-regulates the activity of ADD2 by phosphorylation at Ser713, Ser726. PMID 8810272
- PRKACA down-regulates AKAP13 by phosphorylation at Ser1565. PMID 15229649
- PRKACA down-regulates the activity of ALOX5 by phosphorylation at Ser524. PMID 15280375
- PRKACA down-regulates the activity of AMPK (complex) by phosphorylation. PMID 17023420
- PRKACA down-regulates the activity of APC by phosphorylation at Ser2054. PMID 11050185
- PRKACA down-regulates the activity of APOBEC3B by phosphorylation at Thr214. PMID 31165764
- PRKACA down-regulates the activity of ARHGAP17 by phosphorylation at Ser702. PMID 26507661
- PRKACA down-regulates ARHGDIA by phosphorylation at Ser174. PMID 18768928
- PRKACA down-regulates the activity of ARHGEF6 by phosphorylation at Ser684, Ser640. PMID 26507661
- PRKACA down-regulates the activity of BAD by phosphorylation at Ser75, Ser99, Ser118. PMID 10230394, PMID 10949026, PMID 10880354
- PRKACA down-regulates BAD by phosphorylation at Ser99, Ser75, Ser118. PMID 10949026, PMID 10230394, PMID 18794113
- PRKACA down-regulates the activity of BRAF by phosphorylation at Ser429. PMID 11510412
- PRKACA down-regulates the activity of CACNA1H by phosphorylation at Ser1107, Ser1144. PMID 19131331
- PRKACA down-regulates the activity of CACNG2 by phosphorylation at Thr321. PMID 11805122
- PRKACA down-regulates the activity of CAD by phosphorylation at Ser1406. PMID 11986331
- PRKACA down-regulates CAD by phosphorylation at Ser1406. PMID 17206380
- PRKACA down-regulates the activity of CAMKK1 by phosphorylation at Thr108. PMID 10187789
- PRKACA down-regulates CAPN2 by phosphorylation at Thr370. PMID 11909964
- PRKACA down-regulates CASP9 by phosphorylation at Ser183, Ser99, Ser195. PMID 15703181
- PRKACA down-regulates CDK16 by phosphorylation at Ser153. PMID 22184064
- PRKACA down-regulates the activity of CFTR by phosphorylation at Ser737, Ser768. PMID 19095655
- PRKACA down-regulates the activity of CIITA by phosphorylation at Ser1050, Ser834. PMID 11416140
- PRKACA down-regulates CTNND1 by phosphorylation at Ser879. PMID 22798526
- PRKACA down-regulates the activity of DSP by phosphorylation at Ser2849. PMID 7525582
- PRKACA down-regulates ESR1 by phosphorylation at Ser236. PMID 9891036
- PRKACA down-regulates FRAT1 by phosphorylation at Ser188. PMID 16982607
- PRKACA down-regulates the activity of GABBR2 by phosphorylation at Ser893. PMID 11976702
- PRKACA down-regulates the activity of GFAP by phosphorylation at Thr7, Ser38, Ser13. PMID 2155236
- PRKACA down-regulates GLI1 by phosphorylation. PMID 16293631
- PRKACA down-regulates GLI2 by phosphorylation. PMID 16885213, PMID 17419683
- PRKACA destabilizes GLI2 by phosphorylation. PMID 19056373
- PRKACA down-regulates the quantity of GLI3 by phosphorylation at Ser1006, Ser980, Ser877, Ser907, Ser865, Ser849. PMID 10693759
- PRKACA down-regulates GLI3 by phosphorylation. PMID 17419683, PMID 10693759
- PRKACA down-regulates the activity of GLIS2 by phosphorylation. PMID 16537363
- PRKACA down-regulates the activity of GNA13 by phosphorylation at Thr203. PMID 12399457
- PRKACA down-regulates the activity of GP1BB by phosphorylation at Ser191. PMID 2504723
- PRKACA down-regulates GSK3A by phosphorylation at Ser21. PMID 11035810
- PRKACA down-regulates the activity of GSK3B by phosphorylation at Ser9. PMID 19836308
- PRKACA down-regulates the activity of GYS1 by phosphorylation at Ser8, Ser698. PMID 6263629, PMID 196939
- PRKACA down-regulates the activity of HAND1 by phosphorylation at Ser109, Thr107. PMID 14636580
- PRKACA down-regulates HDAC8 by phosphorylation at Ser39. PMID 14701748
- PRKACA down-regulates the activity of HMGCR by phosphorylation at Ser872. PMID 2369897
- PRKACA down-regulates the activity of HMGN1 by phosphorylation at Ser7. PMID 11438671
- PRKACA down-regulates HRH1 by phosphorylation at Ser398, Ser396. PMID 15328002
- PRKACA down-regulates HSPB6 by phosphorylation at Ser16. PMID 10196226
- PRKACA destabilizes HTT by phosphorylation at Ser2548. PMID 35908190
- PRKACA down-regulates the activity of IMMT by phosphorylation at Ser528. PMID 27153535
- PRKACA destabilizes IRS1 by phosphorylation at Ser1222, Ser1223, Ser1100. PMID 17360977
- PRKACA down-regulates ITGB4 by phosphorylation at Ser1364. PMID 17615294
- PRKACA down-regulates the activity of ITPKB by phosphorylation. PMID 9374536
- PRKACA down-regulates the activity of ITPR1 by phosphorylation at Ser1598, Ser1764. PMID 12529267
- PRKACA down-regulates the activity of KCNJ12 by phosphorylation at Ser431. PMID 11181181
- PRKACA down-regulates the activity of KCNJ2 by phosphorylation at Ser425. PMID 19843922
- PRKACA down-regulates KCNN2 by phosphorylation at Ser569, Ser567, Ser568, Ser464. PMID 16513649
- PRKACA down-regulates the activity of KCNN4 by phosphorylation at Ser334. PMID 25274816
- PRKACA down-regulates the activity of LASP1 by phosphorylation at Ser146. PMID 12432067, PMID 12571245, PMID 22665060
- PRKACA down-regulates LIPE by phosphorylation at Ser855. PMID 9636039
- PRKACA down-regulates the activity of LRRK2 by phosphorylation at Ser1444. PMID 24351927
- PRKACA down-regulates the activity of MAP2 by phosphorylation at Ser1710, Ser1742, Ser1679. PMID 11029056
- PRKACA down-regulates MAPT by phosphorylation at Thr548, Ser579. PMID 21215781, PMID 9771888
- PRKACA down-regulates the activity of MAPT by phosphorylation at Ser531, Ser673, Ser579, Ser726. PMID 9614189, PMID 12435421
- PRKACA down-regulates the activity of MARK2 by phosphorylation at Ser409. PMID 25512381
- PRKACA down-regulates the activity of MAVS by phosphorylation. PMID 28934360
- PRKACA down-regulates the activity of MC4R by phosphorylation at Thr312, Ser329. PMID 12639913
- PRKACA down-regulates MCOLN1 by phosphorylation at Ser557, Ser559. PMID 17988215
- PRKACA down-regulates the activity of MIP by phosphorylation at Ser229. PMID 2176601
- PRKACA down-regulates MYOM2 by phosphorylation at Ser76. PMID 9529381
- PRKACA down-regulates NEDD4L by phosphorylation at Ser448. PMID 15328345
- PRKACA down-regulates the activity of NEFL by phosphorylation. PMID 8019002
- PRKACA down-regulates NF2 by phosphorylation at Ser518. PMID 18071304
- PRKACA down-regulates NFATC1 by phosphorylation at Ser245, Ser294, Ser269. PMID 12351631
- PRKACA down-regulates NOXA1 by phosphorylation at Ser172. PMID 20110267
- PRKACA down-regulates the activity of PACSIN2 by phosphorylation at Ser313. PMID 31801866
- PRKACA down-regulates the activity of PHKA2 by phosphorylation. PMID 10487978
- PRKACA down-regulates PHOX2A by phosphorylation at Ser153. PMID 19564421
- PRKACA down-regulates the activity of PIN1 by phosphorylation at Ser16. PMID 11723108
- PRKACA down-regulates PLCB3 by phosphorylation at Ser1105. PMID 10893237
- PRKACA down-regulates PLCG1 by phosphorylation at Ser1248. PMID 1370476
- PRKACA down-regulates the activity of PLIN1 by phosphorylation at Ser220, Ser81, Ser277. PMID 11751901
- PRKACA down-regulates POLD3 by phosphorylation at Ser458. PMID 22148433
- PRKACA down-regulates the activity of PPP1R8 by phosphorylation at Ser199, Ser178. PMID 9407077
- PRKACA down-regulates the activity of PPP1R9B by phosphorylation at Ser94. PMID 12417592
- PRKACA down-regulates the activity of PRKAA1 by phosphorylation at Ser486, Ser491, Ser496. PMID 17023420, PMID 27784766
- PRKACA down-regulates PRKAA2 by phosphorylation at Ser173. PMID 19942859
- PRKACA down-regulates the activity of PTBP1 by phosphorylation at Ser16. PMID 12851456
- PRKACA down-regulates the activity of PTPN11 by phosphorylation at Thr73, Ser189. PMID 25802336
- PRKACA down-regulates PTPN7 by phosphorylation at Ser44. PMID 19047375, PMID 10559944
- PRKACA down-regulates the activity of PTPRR by phosphorylation at Ser339. PMID 10601328
- PRKACA down-regulates the activity of RAF1 by phosphorylation at Ser259, Ser621, Ser43, Ser233. PMID 12801936, PMID 11971957
- PRKACA down-regulates RAF1 by phosphorylation at Ser43, Ser259. PMID 11971957
- PRKACA down-regulates the activity of RAP1A by phosphorylation at Ser180. PMID 9867809
- PRKACA down-regulates the activity of RARA by phosphorylation at Ser369, Ser219. PMID 20215566
- PRKACA down-regulates RET by phosphorylation at Ser696. PMID 20682772
- PRKACA down-regulates the activity of RGS10 by phosphorylation at Ser176. PMID 11443111
- PRKACA down-regulates the activity of RHOA by phosphorylation at Ser188. PMID 12654918
- PRKACA down-regulates RXRA by phosphorylation at Ser27. PMID 11162439
- PRKACA down-regulates the activity of SLC2A2 by phosphorylation at Ser505, Ser503. PMID 8626492
- PRKACA down-regulates the activity of SPTBN1 by phosphorylation at Thr2159. PMID 17088250
- PRKACA down-regulates SREBF1 by phosphorylation at Ser338. PMID 16381800
- PRKACA down-regulates the activity of STK38 by phosphorylation at Ser10, Ser11. PMID 22142472
- PRKACA down-regulates STMN1 by phosphorylation at Ser63, Ser16. PMID 8125092, PMID 8376365
- PRKACA down-regulates the activity of STMN2 by phosphorylation at Ser50, Ser97. PMID 9525956
- PRKACA down-regulates the activity of SYN1 by phosphorylation at Ser9. PMID 10571231
- PRKACA down-regulates the activity of SYN2 by phosphorylation at Ser10. PMID 10571231
- PRKACA down-regulates TAL1 by phosphorylation at Ser122. PMID 22310283
- PRKACA down-regulates the activity of TENT2 by phosphorylation at Ser116. PMID 31057087
- PRKACA down-regulates the quantity of TRPC5 by phosphorylation at Ser794. PMID 21734191
- PRKACA down-regulates the activity of UBE3A by phosphorylation at Thr508. PMID 26255772
- PRKACA destabilizes USP20 by phosphorylation at Ser333. PMID 25666616
- PRKACA down-regulates the activity of VIM by phosphorylation at Ser7, Ser25, Ser66, Ser47, Ser51, Ser39. PMID 2500966
- PRKACA down-regulates WT1 by phosphorylation at Ser365, Ser393. PMID 9366517
- PRKACA down-regulates the activity of YWHAZ by phosphorylation at Ser58. PMID 16376338
- PRKACA acts, with unknown effect, on AICDA by phosphorylation at Thr27, Ser38. PMID 18417471
- PRKACA acts, with unknown effect, on ASIC1 by phosphorylation at Ser479. PMID 12578970
- PRKACA acts, with unknown effect, on CAD by phosphorylation at Ser1859. PMID 11986331
- PRKACA acts, with unknown effect, on CCND1 by phosphorylation at Ser234, Ser90. PMID 8058338
- PRKACA acts, with unknown effect, on CHCHD3 by phosphorylation at Thr11. PMID 17242405
- PRKACA acts, with unknown effect, on CLDN3 by phosphorylation at Thr192. PMID 15905176
- PRKACA acts, with unknown effect, on DNAJC5 by phosphorylation at Ser10. PMID 18951872
- PRKACA acts, with unknown effect, on FXYD1 by phosphorylation at Ser88, Ser83. PMID 21220422
- PRKACA acts, with unknown effect, on GABRR1 by phosphorylation at Ser444, Ser443. PMID 12175859
- PRKACA acts, with unknown effect, on GJB1 by phosphorylation at Ser233. PMID 8390988
- PRKACA acts, with unknown effect, on GYS1 by phosphorylation at Ser8. PMID 2117608
- PRKACA acts, with unknown effect, on HAND1 by phosphorylation at Ser98. PMID 14636580
- PRKACA acts, with unknown effect, on HSP90AA1 by phosphorylation at Thr90. PMID 21919888
- PRKACA acts, with unknown effect, on IGF2R by phosphorylation at Ser2347. PMID 8318012
- PRKACA acts, with unknown effect, on KCNJ3 by phosphorylation at Ser385. PMID 19151997
- PRKACA acts, with unknown effect, on LCK by phosphorylation at Ser42. PMID 8506364
- PRKACA acts, with unknown effect, on MBP by phosphorylation at Ser146, Ser295, Ser266, Thr169, Ser141, Ser190. PMID 2413024
- PRKACA acts, with unknown effect, on NOS1 by phosphorylation. PMID 1375933
- PRKACA acts, with unknown effect, on PDE10A by phosphorylation at Thr15. PMID 20610737
- PRKACA acts, with unknown effect, on PDE3A by phosphorylation at Ser312. PMID 16153182
- PRKACA acts, with unknown effect, on PDE3B by phosphorylation at Ser442. PMID 8163498
- PRKACA acts, with unknown effect, on PSEN1 by phosphorylation at Ser310. PMID 14576165
- PRKACA acts, with unknown effect, on RAP1GAP by phosphorylation at Ser490, Ser499. PMID 1406653
- PRKACA acts, with unknown effect, on RRAD by phosphorylation at Ser273. PMID 9677319
- PRKACA acts, with unknown effect, on SCRIB by phosphorylation at Ser1445. PMID 20622900
- PRKACA acts, with unknown effect, on SNAP25 by phosphorylation at Thr138. PMID 12459461
- PRKACA acts, with unknown effect, on STK24 by phosphorylation at Thr18. PMID 10644707
- PRKACA acts, with unknown effect, on TBXA2R by phosphorylation at Ser331. PMID 12147288
- PRKACA acts, with unknown effect, on TPPP by phosphorylation at Ser32. PMID 17693641
- PRKACA acts, with unknown effect, on VASP by phosphorylation at Ser157, Ser239, Thr278. PMID 16197368, PMID 12576312, PMID 8182057
- PRKACA acts, with unknown effect, on VTN by phosphorylation at Ser397. PMID 1706595